Organism: Bacillus subtilis 168
Source: SubtiWiki

Genes in order:
1. cydA (BSU_38760): cytochrome bd ubiquinol oxidase (subunit I), high affinity terminal oxidase
2. cydB (BSU_38750): cytochrome bd ubiquinol oxidase (subunit II), high affinity terminal oxidase
3. cydC (BSU_38740): ABC transporter  (membrane protein)
4. cydD (BSU_38730): ABC transporter  (ATP-binding protein)

Repressed by: ccpA, rex
Activated by: resD
Sigma factor: sigF

Operon: cydA to cydD operon
